andarine
Homo sapiens, Comparative Toxicogenomics Database, MeSH C492992

Andarine results in decreased expression of mRNA:
- MYC, NFKBIA, SNAI2, VEGFA (PMID 38997069)

Effects on cell and tissue processes:
- andarine results in increased apoptotic process, in Brain, Cell Line, Tumor (PMID 38997069)
- andarine results in decreased cell population proliferation, in Brain, Cell Line, Tumor (PMID 38997069)
- andarine results in decreased cell population proliferation, in Brain, Cell Line, Tumor, Spheroids, Cellular (PMID 38997069)
- andarine results in decreased cellular metabolic process, in Brain, Cell Line, Tumor (PMID 38997069)
- andarine results in increased cellular senescence, in Brain, Cell Line, Tumor (PMID 38997069)
- andarine results in increased reactive oxygen species metabolic process, in Brain, Cell Line, Tumor (PMID 38997069)
- [andarine results in increased reactive oxygen species metabolic process] which results in increased abundance of Reactive Oxygen Species, in Brain, Cell Line, Tumor (PMID 38997069)
- andarine results in decreased wound healing, spreading of cells, in Brain, Cell Line, Tumor (PMID 38997069)
